Peptides identified in the insulin/insulin-like growth factor 1 signaling pathway can be used as proteotypic peptides in future targeted analyses
Use of shotgun proteomics for the identification, confirmation, and correction of C. elegans gene annotations. Gennifer E. Merrihew, et al. Genome Res. 2008 Oct;18(10):1660-1669. PMC2556273, F8

Peptides identified in the insulin/insulin-like growth factor 1 signaling pathway can be used as proteotypic peptides in future targeted analyses. Shown here are the major proteins involved in the insulin/insulin-like growth factor 1 signaling pathway along with peptides identified from the respective proteins.

Text mining of the figure suggests these Caenorhabditis elegans genes: daf-2, age-1, pdk-1, akt-1, akt-2, daf-16
